African swine fever virus helicase
KEGG ortholog K26855

Functional classification:
KEGG Orthology (KO) > Not Included in Pathway or Brite > Unclassified: genetic information processing > Viral proteins
